Organism: Homo sapiens

Receptors in cell-cell communication lists:
PTGFRN (Prostaglandin F2 receptor negative regulator): listed by Cellinker (via LIANA), NicheNet v2

Ligand: IGSF3
Protein name: Immunoglobulin superfamily member 3